Biotin biosynthesis in Neisseria meningitidis serogroup C (strain 053442)

Class: Cofactor biosynthesis

Member: Putative 8-amino-7-oxononanoate synthase, gene bioF (NMCC_1670), UniProt A9M251, EC 2.3.1.47
  6-carboxyhexanoyl-[ACP] + L-alanine + H(+) = (8S)-8-amino-7-oxononanoate + holo-[ACP] + CO2 [RHEA:42288]
  Cofactors: pyridoxal 5'-phosphate
  Function: Catalyzes the decarboxylative condensation of pimeloyl-[acyl-carrier protein] and L-alanine to produce 8-amino-7-oxononanoate (AON), [acyl-carrier protein], and carbon dioxide.

Sub-pathway: biotin from 7,8-diaminononanoate
Step 1 of 2: ATP-dependent dethiobiotin synthetase BioD, gene bioD (NMCC_0693), UniProt A9M388, EC 6.3.3.3
  (7R,8S)-7,8-diammoniononanoate + CO2 + ATP = (4R,5S)-dethiobiotin + ADP + phosphate + 3 H(+) [RHEA:15805]
  Cofactors: Mg(2+)
  Location: Cytoplasm
  Evidence for the pathway: by sequence model
Step 2 of 2: Biotin synthase, gene bioB (NMCC_1066), UniProt A9LZ69, EC 2.8.1.6
  (4R,5S)-dethiobiotin + (sulfur carrier)-SH + 2 reduced [2Fe-2S]-[ferredoxin] + 2 S-adenosyl-L-methionine = (sulfur carrier)-H + biotin + 2 5'-deoxyadenosine + 2 L-methionine + 2 oxidized [2Fe-2S]-[ferredoxin] [RHEA:22060]
  Cofactors: [4Fe-4S] cluster, [2Fe-2S] cluster
  Evidence for the pathway: by sequence model
